Candidate Homo sapiens genes, from OCR of the figure and alias matching: CD28, CD80, CD86, LCK

Caption: Mechanisms of immune-checkpoint signaling. (A) Mechanism of the CTLA-4 signaling pathway. Upon TCR engagement, intracellular vesicles containing CTLA-4 relocate to the immune synapse. Lck and ZAP-70 phosphorylate the cytoplasmic tail of CTLA-4, disrupting its intracellular transport by interfering with the interaction of AP-2. CTLA-4 inhibits T-cell activation by activating PP2A, which inhibits Akt signaling. (B) Mechanism of the PD-1 signaling pathway. PD-1 is phosphorylated at tyrosine residues within ITIM and ITSM on its cytoplasmic tail following TCR stimulation. Subsequently, it recruits phosphatases SHP-1 and SHP-2, which further dephosphorylate proximal signaling molecules downstream of TCR and CD28. PD-1 exerts its inhibitory effect on T-cell activation by activating PI3K via SHP-2, which inhibits Akt signaling. Abbreviations: TCR, T-cell receptor; HLA, human leukocyte antigen; mAb, monoclonal antibody; Lck, lymphocyte-specific protein tyrosine kinase; ZAP-70, ζ-chain-associated protein kinase 70; PP2A, protein phosphatase 2A; Pi, phosphorylation; AP2, activator protein 2; ITIM, immunoreceptor tyrosine-based inhibition motif; ITSM, immunoreceptor tyrosine-based switch motif; PI3K, phosphoinositide 3-kinase
Paper: Revolutionary Cancer Therapy for Personalization and Improved Efficacy: Strategies to Overcome Resistance to Immune Checkpoint Inhibitor Therapy. Saud Almawash, et al. Cancers (Basel). 2025 Mar;17(5). PMC11899125, F3
Pathway figure: Immune-checkpoint signaling
